Organism: Homo sapiens

Transport:
L-Serine: Extracellular Space => Cytosol; transporter in Cell Membrane

Function:
Has a broad substrate specificity, a preference for zwitterionic amino acids, and a sodium-dependence. It accepts as substrates all neutral amino acids, including glutamine, asparagine, and branched-chain and aromatic amino acids, and excludes methylated amino acids, anionic amino acids, and cationic amino acids. Act as a cell surface receptor for feline endogenous virus RD114, baboon M7 endogenous virus and type D simian retroviruses

Enzyme or complex: Asc-type amino acid transporter 1 (Neutral amino acid transporter B(0), SLC1A5, UniProt Q15758)